Pathway figure: Network of interactions between products of candidate genes from the QTL regions
Paper: QTL detection for coccidiosis (Eimeria tenella) resistance in a Fayoumi × Leghorn F2 cross, using a medium-density SNP panel. Nicola Bacciu, et al. Genet Sel Evol. 2014;46(1):14-14. PMC3936936, F1
Text mining of the figure suggests these Homo sapiens genes: PTPN6, CD4, IFNG, WG, IL2, LYN, PC, IL22, CCL20, PLG, SOD2, APLP2, APP, STX11, SERPINE2, ANXA5, C1S, EPHA2, ZBTB17, PIK3CD, MTOR

Caption: Network of interactions between products of candidate genes from the QTL regions. The candidate genes were identified as (A) involved in the pathway of immune response to infectious diseases, (B) involved in the coagulation pathway, and (C) candidate genes from the two QTL regions on chromosome GGA21 that was detected by multi-QTL screening; the network illustrates molecular interactions between the products of the candidate genes selected from the QTL regions; relations were determined using information contained in the IPA relationships database; the color code indicates the genes that are contained in a given QTL region; the white color indicates gene products that were added in the IPA analysis because of their interaction with the target gene products.
